Compound: Icosadienoic acid
KEGG compound C16525
Also called: Eicosadienoic acid; 11,14-Icosadienoic acid; (11Z,14Z)-Icosa-11,14-dienoic acid; 11,14-Eicosadienoic acid; (11Z,14Z)-Eicosa-11,14-dienoic acid

Properties:
Formula: C20H36O2
Exact mass: 308.2715
Mol weight: 308.50

Reactions:
(11Z,14Z)-Icosadienoyl-CoA + H2O <=> CoA + Icosadienoic acid (R08190, EC 3.1.2.-)

Pathways:
Biosynthesis of unsaturated fatty acids (map01040)

Classification:
Compounds with biological roles > Lipids > Fatty acids > Unsaturated fatty acids
Lipids > FA  Fatty acyls > FA01 Fatty Acids and Conjugates > FA0103 Unsaturated fatty acids > Polyunsaturated fatty acids

Cross-references:
PubChem: 51090854
LIPIDMAPS: LMFA01031043
NIKKAJI: J394.182E
